petrobactin biosynthesis (MetaCyc pathway; reactions matched in BKMS-react)

- 3-dehydroshikimate dehydratase (EC 4.2.1.118): 3-dehydro-shikimate = 3,4-dihydroxybenzoate + H2O
   note: natural substrates
   ids: KEGG R01627; MetaCyc DHSHIKIMATE-DEHYDRO-RXN; SABIO-RK 1768; BRENDA BR49127
-  (EC 6.3.2): N1-(3,4-Dihydroxybenzoyl)-N8-citryl spermidine + Spermidine + ATP <=> N1-(3,4-Dihydroxybenzoyl)-N8,N'8-citryl-bis(spermidine) + AMP + Diphosphate
   note: natural substrates
   ids: MetaCyc RXN-10678
-  (EC 6.3.2): Spermidine + Citrate + ATP <=> N-Citryl-spermidine + AMP + Diphosphate
   note: natural substrates
   ids: MetaCyc RXN-10680
-  (EC 6.3.2): N-Citryl-spermidine + Spermidine + ATP <=> N8,N'8-Citryl-bis(spermidine) + AMP + Diphosphate
   note: natural substrates
   ids: MetaCyc RXN-10681
- holo-[acyl-carrier-protein] synthase (EC 2.7.8.7) [Homo sapiens AASDHPPT; Mus musculus Aasdhppt; Saccharomyces cerevisiae S288C LYS5, PPT2; Escherichia coli K-12 acpS, acpT; Bacillus subtilis subsp. subtilis str. 168 acpS, sfp]: apo-[aryl-carrier protein] + coenzyme A = adenosine 3,5'-bisphosphate + holo-[aryl-carrier protein] + H+
   note: natural substrates, protein
   ids: MetaCyc RXN-19493
- no enzyme assigned; 3,4-dihydroxybenzoate-[aryl-carrier protein] ligase (EC 6.2.1.62): ATP + 3,4-Dihydroxybenzoate <=> Diphosphate + (3,4-Dihydroxybenzoyl)adenylate
   note: natural substrates
   ids: MetaCyc RXN-10675; BRENDA BR53043
- no enzyme assigned: N1-(3,4-Dihydroxybenzoyl)-N8,N'8-citryl-bis(spermidine) + 3,4-Dihydroxybenzoyl-[aryl-carrier protein] <=> Petrobactin + Aryl-carrier protein
   note: natural substrates, generic, protein
   ids: MetaCyc RXN-10679
- no enzyme assigned;  (EC 2.3.2): N-Citryl-spermidine + 3,4-Dihydroxybenzoyl-[aryl-carrier protein] <=> N1-(3,4-Dihydroxybenzoyl)-N8-citryl spermidine + Aryl-carrier protein
   note: natural substrates, protein
   ids: MetaCyc RXN-10677
- no enzyme assigned: N8,N'8-Citryl-bis(spermidine) + 3,4-Dihydroxybenzoyl-[aryl-carrier protein] <=> N1-(3,4-Dihydroxybenzoyl)-N8,N'8-citryl-bis(spermidine) + Aryl-carrier protein
   note: natural substrates, generic, protein
   ids: MetaCyc RXN-10682
- 3,4-dihydroxybenzoate-[aryl-carrier protein] ligase (EC 6.2.1.62); no enzyme assigned: (3,4-Dihydroxybenzoyl)adenylate + Aryl-carrier protein <=> AMP + 3,4-Dihydroxybenzoyl-[aryl-carrier protein]
   note: natural substrates, protein
   ids: MetaCyc RXN-10676; BRENDA BR53044
Gene names in square brackets are Swiss-Prot proteins with that EC number.